An enzyme

Reactions in KEGG
- L-Cysteinal + NAD+ + H2O <=> L-Cysteate + NADH + H+ (R13672)
- L-Cysteinolate + NAD+ <=> L-Cysteinal + NADH + H+ (R13671)

This enzyme is L-cysteinolate dehydrogenase.
EC 1.1.1.446
Also called: claB (gene name); hpsN (gene name); L-cysteinolic acid dehydrogenase

Orthologs
- L-cysteinolate dehydrogenase (claB, hpsN, K29130)
